Fatty acid degradation in Pseudomonas aeruginosa UCBPP-PA14
Subsystem of Pseudomonas aeruginosa PA14 (BioModels MODEL2205090001), a genome-scale metabolic model of Pseudomonas aeruginosa UCBPP-PA14. It holds 27 reactions and 27 genes.
The model assigns no subsystems; reactions are grouped by the KEGG pathway of their KEGG reaction, so a group may be only a fragment of its pathway.

1. Acetyl-CoA C-acetyltransferase (ACACT1r), EC 2.3.1.9, 2.3.1.16
   2 Acetyl-CoA ⇌ Acetoacetyl-CoA + Coenzyme A  (cytosol)
   Genes: PA14_63250 or PA14_19430 or PA14_38630 or PA14_26010 or PA14_42090 or PA14_17880 or PA14_31530

2. Acetyl-CoA C-acyltransferase (butanoyl-CoA) (r) (ACACT2r), EC 2.3.1.9, 2.3.1.16
   Acetyl-CoA + Butanoyl-CoA ⇌ 3-Oxohexanoyl-CoA + Coenzyme A  (cytosol)
   Genes: PA14_63250 or PA14_19430 or PA14_25090 or PA14_42090 or PA14_26010 or PA14_17880 or PA14_31530

3. Acetyl-CoA C-acyltransferase (octanoyl-CoA) (r) (ACACT4r), EC 2.3.1.9, 2.3.1.16
   Acetyl-CoA + Octanoyl-CoA (n-C8:0CoA) ⇌ 3-Oxodecanoyl-CoA + Coenzyme A  (cytosol)
   Genes: PA14_25090 or PA14_26010

4. Acetyl-CoA C-acyltransferase (tetradecanoyl-CoA) (r) (ACACT7r), EC 2.3.1.9, 2.3.1.155, 2.3.1.16
   Acetyl-CoA + Tetradecanoyl-CoA (n-C14:0CoA) ⇌ 3-Oxohexadecanoyl-CoA + Coenzyme A  (cytosol)
   Genes: PA14_25090 or PA14_26010

5. Acyl-CoA dehydrogenase (octanoyl-CoA) (ACOAD3f), EC 1.3.99.3, 1.3.3.6, 1.3.8.7, 1.3.8.8, 1.3.99.-
   Flavin adenine dinucleotide oxidized + Octanoyl-CoA (n-C8:0CoA) ⇌ Flavin adenine dinucleotide reduced + Trans-Oct-2-enoyl-CoA  (cytosol)
   Genes: PA14_27730 or PA14_68510

6. 3-hydroxyacyl-CoA dehydratase (3-hydroxyoctanoyl-CoA) (ECOAH3), EC 4.2.1.74, 4.2.1.17, 1.1.1.35, 5.1.2.3, 5.3.3.8
   (S)-3-Hydroxyoctanoyl-CoA ⇌ H2O + Trans-Oct-2-enoyl-CoA  (cytosol)
   Genes: PA14_25080 or PA14_68530 or PA14_54640 or PA14_42080 or PA14_41950 or PA14_56250

7. Acyl-CoA dehydrogenase (dodecanoyl-CoA) (ACOAD5f), EC 1.3.99.3, 1.3.3.6, 1.3.8.7, 1.3.8.8, 1.3.99.-
   Dodecanoyl-CoA (n-C12:0CoA) + Flavin adenine dinucleotide oxidized → Trans-Dodec-2-enoyl-CoA + Flavin adenine dinucleotide reduced  (cytosol)
   Genes: PA14_27730 or PA14_68510 or PA14_31580

8. 3-hydroxyacyl-CoA dehydratase (3-hydroxydodecanoyl-CoA) (ECOAH5), EC 4.2.1.74, 4.2.1.17, 1.1.1.35, 5.1.2.3, 5.3.3.8
   (S)-3-Hydroxydodecanoyl-CoA ⇌ Trans-Dodec-2-enoyl-CoA + H2O  (cytosol)
   Genes: PA14_25080 or PA14_68530 or PA14_54640 or PA14_42080 or PA14_41950 or PA14_56250

9. Acyl-CoA dehydrogenase (tetradecanoyl-CoA) (ACOAD6f), EC 1.3.99.3, 1.3.3.6, 1.3.8.7, 1.3.8.8, 1.3.8.9, 1.3.99.-
   Flavin adenine dinucleotide oxidized + Tetradecanoyl-CoA (n-C14:0CoA) ⇌ Flavin adenine dinucleotide reduced + Trans-Tetradec-2-enoyl-CoA  (cytosol)
   Genes: PA14_27730 or PA14_68510 or PA14_31580

10. 3-hydroxyacyl-CoA dehydratase (3-hydroxytetradecanoyl-CoA) (ECOAH6), EC 4.2.1.74, 4.2.1.17, 1.1.1.35, 5.1.2.3, 5.3.3.8
   (S)-3-Hydroxytetradecanoyl-CoA ⇌ H2O + Trans-Tetradec-2-enoyl-CoA  (cytosol)
   Genes: PA14_25080 or PA14_68530 or PA14_54640 or PA14_42080 or PA14_41950 or PA14_56250

11. 3-hydroxyacyl-CoA dehydratase (3-hydroxybutanoyl-CoA) (ECOAH1), EC 4.2.1.55, 4.2.1.150, 4.2.1.17, 1.1.1.35, 5.1.2.3, 5.3.3.8
   (S)-3-Hydroxybutanoyl-CoA ⇌ Crotonoyl-CoA + H2O  (cytosol)
   Genes: PA14_25080 or PA14_68530 or PA14_54640 or PA14_42080 or PA14_41950 or PA14_56250

12. Acyl-CoA dehydrogenase (butanoyl-CoA) (ACOAD1f), EC 1.3.99.3, 1.3.3.6, 1.3.8.1, 1.3.8.7, 1.3.99.-
   Butanoyl-CoA + Flavin adenine dinucleotide oxidized ⇌ Crotonoyl-CoA + Flavin adenine dinucleotide reduced  (cytosol)
   Genes: PA14_27730 or PA14_31540 or PA14_66350

13. 3-hydroxyacyl-CoA dehydratase (3-hydroxyhexanoyl-CoA) (ECOAH2), EC 4.2.1.74, 4.2.1.17, 1.1.1.35, 5.1.2.3, 5.3.3.8
   (S)-3-Hydroxyhexanoyl-CoA ⇌ H2O + Trans-Hex-2-enoyl-CoA  (cytosol)
   Genes: PA14_25080 or PA14_68530 or PA14_54640 or PA14_42080 or PA14_41950 or PA14_56250

14. 3-hydroxyacyl-CoA dehydratase (3-hydroxydecanoyl-CoA) (ECOAH4), EC 4.2.1.74, 4.2.1.17, 1.1.1.35, 5.1.2.3, 5.3.3.8
   (S)-3-Hydroxydecanoyl-CoA ⇌ Trans-Dec-2-enoyl-CoA + H2O  (cytosol)
   Genes: PA14_25080 or PA14_68530 or PA14_54640 or PA14_42080 or PA14_41950 or PA14_56250

15. 3-hydroxyacyl-CoA dehydratase (3-hydroxyhexadecanoyl-CoA) (ECOAH7), EC 4.2.1.74, 4.2.1.17, 1.1.1.35, 5.1.2.3, 5.3.3.8
   (S)-3-Hydroxyhexadecanoyl-CoA ⇌ H2O + Trans-Hexadec-2-enoyl-CoA  (cytosol)
   Genes: PA14_25080 or PA14_68530 or PA14_54640 or PA14_42080 or PA14_41950 or PA14_56250

16. Acyl-CoA dehydrogenase (hexadecanoyl-CoA) (ACOAD7f), EC 1.3.99.3, 1.3.3.6, 1.3.8.7, 1.3.8.8, 1.3.8.9, 1.3.99.-
   Flavin adenine dinucleotide oxidized + Palmitoyl-CoA (n-C16:0CoA) ⇌ Flavin adenine dinucleotide reduced + Trans-Hexadec-2-enoyl-CoA  (cytosol)
   Genes: PA14_27730 or PA14_06600

17. Fatty acid  CoA ligase  hexadecanoate (FACOAL160), EC 6.2.1.3, 6.2.1.-
   ATP + Coenzyme A + Hexadecanoate (n-C16:0) → AMP + Palmitoyl-CoA (n-C16:0CoA) + Diphosphate  (cytosol)
   Genes: PA14_21370 or PA14_21340 or PA14_31470 or PA14_13110 or PA14_48600 or PA14_43610

18. Glutaryl-CoA synthetase (GLCOAS), EC 6.2.1.6
   ATP + Coenzyme A + Glutarate → ADP + Phosphate + Glutaryl-CoA  (cytosol)

19. Glutaryl-CoA dehydrogenase (citosol) (GLUTCOADHc), EC 1.3.99.7, 1.3.8.6
   Flavin adenine dinucleotide oxidized + H+ + Glutaryl-CoA → Crotonoyl-CoA + CO2 + Flavin adenine dinucleotide reduced  (cytosol)
   Genes: PA14_05840

20. 3-hydroxyacyl-CoA dehydrogenase (3-oxododecanoyl-CoA) (HACD5i), EC 1.1.1.35, 1.1.1.211, 4.2.1.17, 5.1.2.3, 5.3.3.8
   (S)-3-Hydroxydodecanoyl-CoA + Nicotinamide adenine dinucleotide → 3-Oxododecanoyl-CoA + H+ + Nicotinamide adenine dinucleotide - reduced  (cytosol)
   Genes: PA14_25080 or PA14_68530 or PA14_42080

21. 3-hydroxyacyl-CoA dehydrogenase (acetoacetyl-CoA) (HACD1i), EC 1.1.1.35, 4.2.1.17, 5.1.2.3, 5.3.3.8
   (S)-3-Hydroxybutanoyl-CoA + Nicotinamide adenine dinucleotide → Acetoacetyl-CoA + H+ + Nicotinamide adenine dinucleotide - reduced  (cytosol)
   Genes: PA14_25080 or PA14_68530 or PA14_42080

22. 3-hydroxyacyl-CoA dehydrogenase (3-oxohexanoyl-CoA) (HACD2i), EC 1.1.1.35, 1.1.1.211, 4.2.1.17, 5.1.2.3, 5.3.3.8
   (S)-3-Hydroxyhexanoyl-CoA + Nicotinamide adenine dinucleotide → 3-Oxohexanoyl-CoA + H+ + Nicotinamide adenine dinucleotide - reduced  (cytosol)
   Genes: PA14_25080 or PA14_68530 or PA14_42080

23. 3-hydroxyacyl-CoA dehydrogenase (3-oxooctanoyl-CoA) (HACD3i), EC 1.1.1.35, 1.1.1.211, 4.2.1.17, 5.1.2.3, 5.3.3.8
   (S)-3-Hydroxyoctanoyl-CoA + Nicotinamide adenine dinucleotide → 3-Oxooctanoyl-CoA + H+ + Nicotinamide adenine dinucleotide - reduced  (cytosol)
   Genes: PA14_25080 or PA14_68530 or PA14_42080

24. 3-hydroxyacyl-CoA dehydrogenase (3-oxodecanoyl-CoA) (HACD4i), EC 1.1.1.35, 1.1.1.211, 4.2.1.17, 5.1.2.3, 5.3.3.8
   (S)-3-Hydroxydecanoyl-CoA + Nicotinamide adenine dinucleotide → 3-Oxodecanoyl-CoA + H+ + Nicotinamide adenine dinucleotide - reduced  (cytosol)
   Genes: PA14_25080 or PA14_68530 or PA14_42080

25. 3-hydroxyacyl-CoA dehydrogenase (3-oxotetradecanoyl-CoA) (HACD6i), EC 1.1.1.35, 1.1.1.211, 4.2.1.17, 5.1.2.3, 5.3.3.8
   (S)-3-Hydroxytetradecanoyl-CoA + Nicotinamide adenine dinucleotide → 3-Oxotetradecanoyl-CoA + H+ + Nicotinamide adenine dinucleotide - reduced  (cytosol)
   Genes: PA14_25080 or PA14_68530 or PA14_42080

26. Acetyl-CoA C-acyltransferase (dodecanoyl-CoA) (r) (ACACT6r), EC 2.3.1.9, 2.3.1.16
   Acetyl-CoA + Dodecanoyl-CoA (n-C12:0CoA) ⇌ 3-Oxotetradecanoyl-CoA + Coenzyme A  (cytosol)
   Genes: PA14_25090 or PA14_26010

27. 3-hydroxyacyl-CoA dehydrogenase (3-oxohexadecanoyl-CoA) (HACD7i), EC 1.1.1.35, 1.1.1.211, 4.2.1.17, 5.1.2.3, 5.3.3.8
   (S)-3-Hydroxyhexadecanoyl-CoA + Nicotinamide adenine dinucleotide → 3-Oxohexadecanoyl-CoA + H+ + Nicotinamide adenine dinucleotide - reduced  (cytosol)
   Genes: PA14_25080 or PA14_68530 or PA14_42080